# sokB

Organism: Escherichia coli K-12 MG1655
Source: RegulonDB 14.5
Location: 1492119-1492175, forward strand
Promoter sequences: the transcription start is the capital letter

Genes in order:
1. sokB (b4429): putative small regulatory RNA antitoxin SokB

Transcription units:
- sokB, from promoter sokBp (sigma70), start 0 from sokB, sequence ggttgtgcttcatagcctttctccttgccggatggcgggtaagaggctaagatctgaattGctaggttcattcgttggcct. Strong evidence, PMID 15718303.
